A lipid-related gene of Saccharomyces cerevisiae S288c (LIPID MAPS Proteome Database).

EC Number: 4.1.1.65
Catalytic Activity: Phosphatidyl-L-serine = phosphatidylethanolamine + CO(2).
Cofactor: Name=pyruvoyl group; Xref=ChEBI:CHEBI:45360;
Function: May be involved in the regulation of phospholipid biosynthesis and interorganelle trafficking of phosphatidylserine.
Pathway: Phospholipid metabolism; phosphatidylethanolamine biosynthesis; phosphatidylethanolamine from CDP-diacylglycerol: step 2/2.
Similarity: Belongs to the phosphatidylserine decarboxylase family. {ECO:0000305}.
Similarity: Contains 1 C2 domain. {ECO:0000305}.
Subcellular Location: Golgi apparatus, Golgi stack. Vacuole.
KEGG pathways: Glycerophospholipid metabolism
GO function: phosphatidylserine decarboxylase activity (IGI)
GO process: phosphatidylcholine biosynthetic process (IDA); phosphatidylethanolamine biosynthetic process (IEA)
GO component: endosome (IDA); Golgi apparatus (IEA); vacuole (IEA)
Domains: C2 domain; Phosphatidylserine decarboxylase-related

Name of this entry: PSD2, phosphatidylserine decarboxylase 2 (Saccharomyces cerevisiae S288c).